Farnesyl diphosphate biosynthesis in Helianthus annuus (Common sunflower)

Class: Isoprenoid biosynthesis

Sub-pathway: farnesyl diphosphate from geranyl diphosphate and isopentenyl diphosphate
Step 1 of 1: Farnesyl pyrophosphate synthase, gene FPS1, UniProt O64905, EC 2.5.1.10, 2.5.1.1
  isopentenyl diphosphate + dimethylallyl diphosphate = (2E)-geranyl diphosphate + diphosphate [RHEA:22408]
  isopentenyl diphosphate + (2E)-geranyl diphosphate = (2E,6E)-farnesyl diphosphate + diphosphate [RHEA:19361]
  Cofactors: Mg(2+)
  Location: Cytoplasm
  Function: Catalyzes the sequential condensation of isopentenyl pyrophosphate with the allylic pyrophosphates, dimethylallyl pyrophosphate, and then with the resultant geranylpyrophosphate to the ultimate product farnesyl pyrophosphate.
